Organism: Acinetobacter baumannii

Sub-pathway: 1,3-diaminopropane from L-aspartate 4-semialdehyde
Step 1 of 2: Diaminobutyrate--2-oxoglutarate aminotransferase, gene dat, UniProt P56744, EC 2.6.1.76
  L-2,4-diaminobutanoate + 2-oxoglutarate = L-aspartate 4-semialdehyde + L-glutamate [RHEA:11160]
  Cofactors: pyridoxal 5'-phosphate
Step 2 of 2: L-2,4-diaminobutyrate decarboxylase, gene ddc, UniProt Q43908, EC 4.1.1.86
  L-2,4-diaminobutanoate + H(+) = propane-1,3-diamine + CO2 [RHEA:15689]
  Cofactors: pyridoxal 5'-phosphate

Pathway: 1,3-diaminopropane biosynthesis (amine and polyamine biosynthesis) in Acinetobacter baumannii.
